MNXR200043: reaction in the MetaNetX namespace

Reaction: 6-trans-leukotriene B4 (MNXM1368517) = epi-leukotriene A4 (MNXM1371765) + H2O (WATER)
Mass and charge balanced.

The same reaction in each source database:
- MetaCyc RXN-23435: leukotriene A4 + H2O => 6-trans-leukotriene B4
